Drug: Promethazine hibenzate
KEGG drug D08768
Also called: Hiberna (TN)

[Properties]
Formula: C17H20N2S. C14H10O4
Exact mass: 526.1926
Mol weight: 526.65

[Efficacy]
Antiallergic, Antiparkinsonian, H1 receptor antagonist

[Targets]
HRH1

[Pathways of the targets]
Calcium signaling pathway (hsa04020)
Neuroactive ligand-receptor interaction (hsa04080)
Inflammatory mediator regulation of TRP channels (hsa04750)

[Metabolism]
Enzyme: CYP2D6

[Interactions]
Drug interaction

[Class]
Anti-allergic agent
DG01557  Histamine receptor antagonist
DG01482  Histamine receptor H1 antagonist
Metabolizing enzyme substrate
DG01644  CYP2D6 substrate

[Classification]
Anatomical Therapeutic Chemical (ATC) classification > D DERMATOLOGICALS > D04 ANTIPRURITICS, INCL. ANTIHISTAMINES, ANESTHETICS, ETC. > D04A ANTIPRURITICS, INCL. ANTIHISTAMINES, ANESTHETICS, ETC. > D04AA Antihistamines for topical use > D04AA10 Promethazine
Anatomical Therapeutic Chemical (ATC) classification > R RESPIRATORY SYSTEM > R06 ANTIHISTAMINES FOR SYSTEMIC USE > R06A ANTIHISTAMINES FOR SYSTEMIC USE > R06AD Phenothiazine derivatives > R06AD02 Promethazine
Therapeutic category of drugs in Japan > 4  Agents affecting cellular function > 44  Allergic agents > 441  Antihistamines > 4413  Phenothiazines
Drug groups > Anti-allergic agent > DG01557  Histamine receptor antagonist > DG01482  Histamine receptor H1 antagonist > DG00385  Promethazine
Drug groups > Metabolizing enzyme substrate > DG01644  CYP2D6 substrate > DG00385  Promethazine
Drug classes > Anti-allergic agent > DG01482  Histamine receptor H1 antagonist
Target-based classification of drugs > G Protein-coupled receptors > Rhodopsin family > Histamine > HRH1
Drug metabolizing enzymes and transporters [br08309.html] > Drug metabolizing enzymes

[Comment]
Phenothiazine derivative
Therapeutic category: 4413
ATC code: D04AA10 R06AD02
Chemical structure group: DG00385
Product (DG00385): D00480<JP/US> D03290<JP> D08768<JP>

[Cross-references]
PubChem: 96025451
LigandBox: D08768
